Organism: Homo sapiens
Category: Drug Action

Compounds and other labels in the diagram:
Cilastatin

Pathway: Cilastatin Drug Metabolism Action Pathway (PW145464)